Reaction: Amide + H2O <=> Carboxylate + Ammonia
KEGG reaction R06134

Equation:
Amide + H2O <=> Carboxylate + Ammonia

Compounds:
- H2O (C00001, H2O)
- Ammonia (C00014, NH3)
- Carboxylate (C00060, CO2R)
- Amide (C00241, CH2NOR)

Substrate-product pairs:
- Carboxylate / Amide (RC01025)

Enzymes:
- asparaginase (EC 3.5.1.1)
- nicotinamidase (EC 3.5.1.19)
- glutaminase (EC 3.5.1.2)
- citrullinase (EC 3.5.1.20)
- 2-(acetamidomethylene)succinate hydrolase (EC 3.5.1.29)
- omega-amidase (EC 3.5.1.3)
- 5-aminopentanamidase (EC 3.5.1.30)
- D-glutaminase (EC 3.5.1.35)
- glutamin-(asparagin-)ase (EC 3.5.1.38)
- amidase (EC 3.5.1.4)
- nicotinamide-nucleotide amidase (EC 3.5.1.42)
- peptidyl-glutaminase (EC 3.5.1.43)
- protein-glutamine glutaminase (EC 3.5.1.44)
- urease (EC 3.5.1.5)
- beta-ureidopropionase (EC 3.5.1.6)

Comment:
- general reaction
